KRINKE_NB-TREATMENT_SA_DIFF
Arabidopsis thaliana, PlantGSEA

SA-regulated genes most influenced by NB treatment, ranked by decreasing degree of repression or induction by NB (Table II PubmedID:19304931)

Collection: Literature

Genes (30):
AT1G15230, AT1G19960, AT1G34750, AT2G39725, AT3G06760, AT3G28540, AT3G30390, AT3G49990, AT4G12650, AT4G24440, AT4G30660, AT5G26690, AT5G42090, atpB, CEV1, CYP83B1, DOT1, ECS1, LTI30, MEE51, NF-YC2, PATL1, PGDH, rpl2, rpoA,
SAG24, SVL2, UGT73B4, WRKY38, WRKY66
